Adam12
Organism: Mus musculus
Protein name: Disintegrin and metalloproteinase domain-containing protein 12

Receptors in cell-cell communication lists:
- Itga9 (Integrin alpha-9): listed by Cain 2020, CellTalkDB, ConnectomeDB2025, LIANA mouse consensus, NicheNet v1, OmniPath ligrecextra, Skelly 2018; inferred from the human pair; stimulation; PMID 10944520
- Itgb1 (Integrin beta-1): listed by Cain 2020, CellTalkDB, ConnectomeDB2025, LIANA mouse consensus, NicheNet v1, OmniPath ligrecextra, Skelly 2018; inferred from the human pair; stimulation; PMID 10944520, 15242759
- Sdc4 (Syndecan-4): listed by Cain 2020, CellTalkDB, ConnectomeDB2025, LIANA mouse consensus, NicheNet v1, OmniPath ligrecextra, Skelly 2018; inferred from the human pair; stimulation; PMID 12509413
- Epha1 (Ephrin type-A receptor 1): listed by CellTalkDB; PMID 23686306
- Tgfbr2 (TGF-beta receptor type-2): listed by CellTalkDB; PMID 17620406